HRC (Homo sapiens): relations recorded in PhosphoSitePlus

HRC has its phosphorylation controlled by FAM20C [PMID 24275569, 28784772, 30840693].
HRC has its state changed by FAM20C [PMID 22582013, 24275569, 25789606, 26091039, 28784772, 30840693].